Increased, water retention in foot leads to Increased, valve movement
Key event relationship 1223, AOP-Wiki
Upstream event: Increased, water retention in foot
Downstream event: Increased, valve movement

Part of:
- 5-hydroxytryptamine transporter (5-HTT; SERT) inhibition leading to population decline (AOP 97)